Pathway: peptidoglycan recycling
Organism: Pectobacterium atrosepticum (strain SCRI 1043 / ATCC BAA-672) (Erwinia carotovora subsp. atroseptica)

Class: Cell wall biogenesis

Member: Anhydro-N-acetylmuramic acid kinase, gene anmK (ECA1933), UniProt Q6D5V5, EC 2.7.1.170
  1,6-anhydro-N-acetyl-beta-muramate + ATP + H2O = N-acetyl-D-muramate 6-phosphate + ADP + H(+) [RHEA:24952]
  Evidence for the pathway: by sequence model
Member: N-acetylmuramic acid 6-phosphate etherase, gene murQ (ECA3262), UniProt Q6D234, EC 4.2.1.126
  N-acetyl-D-muramate 6-phosphate + H2O = N-acetyl-D-glucosamine 6-phosphate + (R)-lactate [RHEA:26410]
  Function: Specifically catalyzes the cleavage of the D-lactyl ether substituent of MurNAc 6-phosphate, producing GlcNAc 6-phosphate and D-lactate. Together with AnmK, is also required for the utilization of anhydro-N-acetylmuramic acid (anhMurNAc) either imported from the medium or derived from its own cell wall murein, and thus plays a role in cell wall recycling.
  Evidence for the pathway: by sequence model
Member: N-acetyl-D-glucosamine kinase, gene nagK (ECA1826), UniProt Q6D662, EC 2.7.1.59
  N-acetyl-D-glucosamine + ATP = N-acetyl-D-glucosamine 6-phosphate + ADP + H(+) [RHEA:17417]
  Evidence for the pathway: by sequence model
Member: Beta-hexosaminidase, gene nagZ (ECA1813), UniProt Q6D674, EC 3.2.1.52
  Hydrolysis of terminal non-reducing N-acetyl-D-hexosamine residues in N-acetyl-beta-D-hexosaminides.
  Location: Cytoplasm
  Evidence for the pathway: by sequence model
